Pathway: lipoprotein biosynthesis (diacylglyceryl transfer)
Organism: Francisella tularensis subsp. holarctica (strain OSU18)

Class: Protein modification

Member: Phosphatidylglycerol--prolipoprotein diacylglyceryl transferase, gene lgt (FTH_0718), UniProt Q0BML9, EC 2.5.1.145
  L-cysteinyl-[prolipoprotein] + a 1,2-diacyl-sn-glycero-3-phospho-(1'-sn-glycerol) = an S-1,2-diacyl-sn-glyceryl-L-cysteinyl-[prolipoprotein] + sn-glycerol 1-phosphate + H(+) [RHEA:56712]
  Location: Cell inner membrane; Multi-pass membrane protein
  Function: Catalyzes the transfer of the diacylglyceryl group from phosphatidylglycerol to the sulfhydryl group of the N-terminal cysteine of a prolipoprotein, the first step in the formation of mature lipoproteins.
  Evidence for the pathway: by sequence model
